Caption: Schematic diagram of aerobic exercise alleviating oxidative stress and diabetic cardiomyopathy (DCM) via the PROC/PAR1/Nrf2/HO-1 signalling pathway. Aerobic exercise alleviates DCM by targeting the hub gene PROC, as identified through bioinformatics and animal models. Mechanistically, aerobic exercise upregulates PROC expression and activates the PROC/PAR1/Nrf2/HO-1 axis, leading to enhanced antioxidant capacity, reduced myocardial injury, and improved cardiac function. PROC, protein C; PAR1, proteinase-activated receptor 1; Nrf2, nuclear factor (erythroid-derived 2)-like 2; HO-1, heme oxygenase-1; DCM, diabetic cardiomyopathy
Paper: Aerobic exercise inhibits oxidative stress and improves diabetic cardiomyopathy in rats by activating the PROC/PAR1/Nrf2/HO-1 signaling pathway. Sicong Xie, et al. Front Physiol. 2026 Jan 29;17(NA). PMC12898814, F10
Pathway figure: Aerobic exercise alleviating oxidative stress and diabetic cardiomyopathy (DCM) via the PROC/PAR1/Nrf2/HO-1 signalling pathway
